Organism: Homo sapiens

Complexes listed under this subunit:
- [this subunit] x2 [PDB; PDB:1aos, PDB:1k62]

Subunit: ASL